Organism: Bacillus cereus (strain ZK / E33L)

Sub-pathway: heme O from protoheme
Step 1 of 1: Protoheme IX farnesyltransferase, gene ctaB (BCE33L3705), UniProt Q635Y1, EC 2.5.1.141
  heme b + (2E,6E)-farnesyl diphosphate + H2O = Fe(II)-heme o + diphosphate [RHEA:28070]
  Location: Cell membrane; Multi-pass membrane protein
  Function: Converts heme B (protoheme IX) to heme O by substitution of the vinyl group on carbon 2 of heme B porphyrin ring with a hydroxyethyl farnesyl side group.
  Evidence for the pathway: by sequence model

Pathway: heme O biosynthesis (porphyrin-containing compound metabolism) in Bacillus cereus (strain ZK / E33L).
